Reaction: L-Arginyl-p-nitroanilide (MNXM168096) + H2O (WATER) = 4-nitroaniline (MNXM2087) + L-arginine (MNXM739527)
Not balanced or not checked.
Compounds:
- L-Arginyl-p-nitroanilide (MNXM168096; sabiorkM:28182)
- H2O (WATER; mnx:WATER), H2O, charge 0, SMILES [H]O[H]
- 4-nitroaniline (MNXM2087; chebi:17064), C6H6N2O2, charge 0, SMILES NC1=CC=C([N+](=O)[O-])C=C1
- L-arginine (MNXM739527; chebi:32682), C6H15N4O2, charge 1, SMILES NC(=[NH2+])NCCC[C@H]([NH3+])C(=O)[O-]

The same reaction in each source database:
- SABIO-RK: H2O + L-Arginyl-p-nitroanilide = L-Arginine + 4-Nitroaniline

Names: leukotriene-A4 hydrolase; bacterial leucyl aminopeptidase; aminopeptidase Y
EC numbers: 3.3.2.6 (leukotriene-A4 hydrolase); 3.4.11.10 (bacterial leucyl aminopeptidase); 3.4.11.15 (aminopeptidase Y)
Source identifiers: SABIO-RK 12935
MetaNetX MNXR131611
